Relations of Homo sapiens H3C7 in Comparative Toxicogenomics Database, through Pathway Commons
Pathway Commons computed the links between genes from records about chemicals. Many just mean that two genes share a chemical or a treatment in the cited papers.

H3C7 has its expression controlled by INS [PMID 28628672].
H3C7 is affected by (-)-demecolcine [PMID 23649840]; 2,3,7,8-tetrachlorodibenzodioxine [PMID 21570461, 22574217, 24680724]; 3-isobutyl-1-methyl-7H-xanthine [PMID 28628672]; Licochalcone B [PMID 33647349]; Vincristine [PMID 23649840]; all-trans-retinoic acid [PMID 7501971, 17185360, 17428788, 17761849, 17851529, 22879880 and 4 more]; aminoglutethimide [PMID 26102013]; benzo[a]pyrene [PMID 20064835]; berberine [PMID 27311644]; bisphenol A [PMID 28628672, 29275510]; dexamethasone [PMID 28628672]; doxorubicin [PMID 29803840, 30031762]; indometacin [PMID 28628672]; lucanthone [PMID 21148553]; methylisothiazolinone [PMID 31629900]; picene [PMID 32251684]; propanal [PMID 26079696]; silicon dioxide [PMID 23806026, 25895662]; urethane [PMID 28818685]; versicolorin A [PMID 32106047].